MNXR185789: reaction in the MetaNetX namespace

Reaction: S-SAMP-SAP-E1-L-cysteine + AMP = adenylylcarboxyglycine residue + an [L-cysteine desulfurase]
Not balanced or not checked.
Compounds:
- S-SAMP-SAP-E1-L-cysteine (MNXM1091431; seedM:cpd36743), C5H9N2O2S*3, charge 2, SMILES [*][NH2+]CC(=O)SC[C@H]([NH2+][*])C([*])=O
- AMP (MNXM728294; chebi:456215), C10H12N5O7P, charge -2, SMILES NC1=NC=NC2=C1N=CN2[C@@H]1O[C@H](COP(=O)([O-])[O-])[C@@H](O)[C@H]1O
- adenylylcarboxyglycine residue (MNXM145753; chebi:83151), C12H15N6O8P*, charge -1, SMILES [*]NCC(=O)OP(=O)([O-])OC[C@H]1O[C@@H](N2C=NC3=C2N=CN=C3N)[C@H](O)[C@@H]1O
- an [L-cysteine desulfurase] (MNXM6308; metacycM:L-Cysteine-Desulfurases), C3H5NOS*2, charge 0, SMILES [*]N[C@@H](CS)C([*])=O

The same reaction in each source database:
- ModelSEED rxn44545: L-Cysteine-Desulfurases + SAMP-C-Terminal-adenylate = AMP + H+ + S-SAMP-SAP-E1-L-cysteine
